EC 1.2.1.32: aminomuconate-semialdehyde dehydrogenase

Class: Oxidoreductases (EC 1.-.-.-) > Acting on the aldehyde or oxo group of donors (EC 1.2.-.-) > With NAD(+) or NADP(+) as acceptor (EC 1.2.1.-)
Reaction catalysed:
- 2-aminomuconate 6-semialdehyde + NAD(+) + H2O = (2Z,4E)-2-aminomuconate + NADH + 2 H(+)
Rhea reactions: 2-aminomuconate 6-semialdehyde + NAD(+) + H2O = (2Z,4E)-2-aminomuconate + NADH + 2 H(+) (RHEA:14469)
Comments:
- Also acts on 2-hydroxymuconate semialdehyde.
Pathways recorded on its proteins:
- Amino-acid degradation; L-kynurenine degradation (4)

Swiss-Prot proteins (5 in 5 organisms):
- Bos taurus (Bovine): ALDH8A1 (Q0P5F9)
- Danio rerio (Zebrafish) (Brachydanio rerio): aldh8a1 (Q66I21)
- Homo sapiens (Human): ALDH8A1 (Q9H2A2)
- Mus musculus (Mouse): Aldh8a1 (Q8BH00)
- Pseudomonas sp: amnC (Q9KWS5)
